Possible Homo sapiens genes, matched automatically to the figure's text: HK3, HK2, RRM2, KLK3, HOOK3, KCNA5, KIF2A, KLK2, HOOK2, RRM1

Caption: Interaction network of HP proteins. A Interaction network of HP proteins families in Arabidopsis. The red letters represent HP proteins signaling pathway. B Interaction network of GhHPs proteins with other proteins. The black and red letters represent AtHP proteins and cotton HP proteins, respectively. C Interaction network of GhRR27 proteins with other proteins. The black and red letters represent AtHP proteins and GhHP27 proteins, respectively. D Interaction network of GhHP23 proteins with other proteins. Black letters represent AtHP protein. Red letters represent GhHP23 protein, respectively
Paper: Systematic analysis of Histidine photosphoto transfer gene family in cotton and functional characterization in response to salt and around tolerance. Lanjie Zhao, et al. BMC Plant Biol. 2022;22:548. PMC9703675, F9
Pathway figure: Systematic analysis of Histidine photosphoto transfer gene family in cotton and functional characterization in response to salt and around tolerance
